A KEGG ortholog group

Diseases
* Maple syrup urine disease (H00172)

Functional classification
* KEGG Orthology (KO) > Brite Hierarchies > Protein families: metabolism > Protein phosphatases and associated proteins
* Enzymes > 3. Hydrolases > 3.1  Acting on ester bonds > 3.1.3  Phosphoric-monoester hydrolases > 3.1.3.16  protein-serine/threonine phosphatase
* Protein phosphatases and associated proteins > Protein serine/threonine phosphatases > Mg2+- or Mn2+- dependent protein phosphatases (PPMs) > PPM1 phosphatases (PP2C)

Name of this ortholog: protein phosphatase 1K
KEGG ortholog K17505
Symbol: PPM1K, PP2CM
EC: 3.1.3.16

Genes in model organisms
* Homo sapiens (human): PPM1K
* Mus musculus (house mouse): Ppm1k
* Rattus norvegicus (rat): Ppm1k
* Danio rerio (zebrafish): ppm1kb, ppm1ka

Cross-references
* GO: 0004722

References
* Lu G et al. A novel mitochondrial matrix serine/threonine protein phosphatase regulates the mitochondria permeability transition pore and is essential for cellular survival and development. Genes Dev 21:784-96 (2007) doi:10.1101/gad.1499107
